Regulon: FabR regulon
Species: Vibrio splendidus LGP32
Database: RegPrecise 3
Biological process: Fatty acid biosynthesis
Effector: Unsaturated acyl-ACP; Unsaturated acyl-CoA
Regulator family: TetR
Regulator locus tag: VS_0065
Regulog: FabR - Vibrionales
Regulator type: Transcription factor
Regulation mode: repressor
Size: 6 genes in 6 operons
Method: comparative genomics reconstruction; positions are relative to the first gene's start codon

Regulated operons:
Operon COG2030
  Site: GGCTAACACTTGTATGCT at -78 (score 4.8)
  COG2030 (VS_II1142): Putative acyl dehydratase, COG2030
Operon plsC
  Site: GGTGAACACGTGTAAGCT at -182 (score 5.8)
  plsC (VS_0635): 1-acyl-sn-glycerol-3-phosphate acyltransferase (EC 2.3.1.51)
Operon fadL
  Sites: AGCTTACAACTGTAGCCT at -203 (score 5.1); CAGCTACAGGTGTACGCT at -171 (score 4.3)
  fadL (VS_0860): Long-chain fatty acid transport protein
Operon fabA
  Site: AGCGTACACCTGTTCACT at -46 (score 5.7)
  fabA (VS_1429): 3-hydroxydecanoyl-[acyl-carrier-protein] dehydratase (EC 4.2.1.60)
Operon hyIII
  Site: AGCTTACACGTGTAAGCT at -66 (score 6.2)
  hyIII (VS_3133): COG1272: Predicted membrane protein hemolysin III homolog
Operon lcfH
  Sites: GAGGTACACTTGTGCGCT at -54 (score 4.3); AGCTTACAGGTGTAAGCC at -30 (score 5.5)
  lcfH (VS_0387): putative long-chain-fatty-acid--CoA ligase (EC 6.2.1.3)
